MNXR199565: steroid 22S-hydroxylase

Reaction: a C27-steroid + a reduced flavin + O2 = a (22S)-22-hydroxy C27-steroid + an oxidized flavin + H2O
Not balanced or not checked.
EC numbers: 1.14.14.178 (steroid 22S-hydroxylase)

The same reaction in each source database:
- MetaCyc RXN-22826: a C27 steroid + dioxygen + a reduced [NADPH-hemoprotein reductase] => a (22S)-22-hydroxy-C27-steroid + H2O + an oxidized [NADPH-hemoprotein reductase]
